One subsystem of Dikicioglu2018 - Genome-scale metabolic model of Saccharomyces cerevisiae including comprehensive iron metabolism network (BioModels MODEL1709260000), a genome-scale metabolic model of Saccharomyces cerevisiae S288C: 2 reactions and 1 gene.
The model assigns no subsystems; reactions are grouped by the KEGG pathway of their KEGG reaction, so a group may be only a fragment of its pathway.

1. hydroxymethylglutaryl CoA synthase
   acetoacetyl-CoA + acetyl-CoA + H2O => 3-hydroxy-3-methylglutaryl-CoA + CoA + H+  (cytoplasm)
   Genes: ERG13
   KEGG R01978

2. hydroxymethylglutaryl CoA synthase
   acetoacetyl-CoA + acetyl-CoA + H2O => 3-hydroxy-3-methylglutaryl-CoA + CoA + H+  (mitochondrion)
   Genes: ERG13
   KEGG R01978

Subsystem: Synthesis and degradation of ketone bodies